MNXR191128: L-alanyl-gamma-D-glutamyl-meso-diaminopimelate hydrolase

Reaction: L-alanyl-gamma-D-glutamyl-meso-2,6-diaminoheptanedioate + H2O = H(+) + L-alanyl-D-glutamate + meso-2,6-diaminopimelate
Mass and charge balanced.
Compounds:
- L-alanyl-gamma-D-glutamyl-meso-2,6-diaminoheptanedioate (MNXM1107671; chebi:138879), C15H26N4O8, charge 0, SMILES C[C@H](N)C(=O)N[C@H](CCC(=O)N[C@@H](CCC[C@@H](N)C(=O)O)C(=O)O)C(=O)O
- H2O (WATER; mnx:WATER), H2O, charge 0, SMILES [H]O[H]
- H(+) (MNXM1; mnx:PROTON), H, charge 1, SMILES [H+]
- L-alanyl-D-glutamate (MNXM3630; chebi:61395), C8H13N2O5, charge -1, SMILES C[C@H]([NH3+])C(=O)N[C@H](CCC(=O)[O-])C(=O)[O-]
- meso-2,6-diaminopimelate (MNXM529; chebi:57791), C7H14N2O4, charge 0, SMILES [NH3+][C@H](CCC[C@H]([NH3+])C(=O)[O-])C(=O)[O-]

The same reaction in each source database:
- BiGG LADGMDH (L-alanyl-gamma-D-glutamyl-meso-diaminopimelate hydrolase): Meso-2,6-Diaminoheptanedioate + L-alanine-D-glutamate = L-alanine-D-glutamate-meso-2,6-diaminoheptanedioate + H2O H2O
- MetaCyc RXN0-961: L-alanyl-gamma-D-glutamyl-meso-diaminopimelate + H2O => L-alanyl-D-glutamate + meso-diaminopimelate
- ModelSEED rxn26484 (RXN0-961.c): H2O + L-Ala-gamma-D-Glu-Dap = meso-2,6-Diaminopimelate + L-alanine-D-glutamate
